Pathway: peptidoglycan biosynthesis
Organism: Rhizorhabdus wittichii (strain DSM 6014 / CCUG 31198 / JCM 15750 / NBRC 105917 / EY 4224 / RW1) (Sphingomonas wittichii)

Class: Cell wall biogenesis

Member: D-alanine--D-alanine ligase, gene ddl (Swit_3943), UniProt A5VDC2, EC 6.3.2.4
  2 D-alanine + ATP = D-alanyl-D-alanine + ADP + phosphate + H(+) [RHEA:11224]
  Cofactors: Mg(2+), Mn(2+)
  Location: Cytoplasm
  Evidence for the pathway: by sequence model
Member: Phospho-N-acetylmuramoyl-pentapeptide-transferase, gene mraY (Swit_3950), UniProt A5VDC9, EC 2.7.8.13
  UDP-N-acetyl-alpha-D-muramoyl-L-alanyl-gamma-D-glutamyl-meso-2,6-diaminopimeloyl-D-alanyl-D-alanine + di-trans,octa-cis-undecaprenyl phosphate = di-trans,octa-cis-undecaprenyl diphospho-N-acetyl-alpha-D-muramoyl-L-alanyl-D-glutamyl-meso-2,6-diaminopimeloyl-D-alanyl-D-alanine + UMP [RHEA:28386]
  Cofactors: Mg(2+)
  Location: Cell inner membrane; Multi-pass membrane protein
  Function: Catalyzes the initial step of the lipid cycle reactions in the biosynthesis of the cell wall peptidoglycan: transfers peptidoglycan precursor phospho-MurNAc-pentapeptide from UDP-MurNAc-pentapeptide onto the lipid carrier undecaprenyl phosphate, yielding undecaprenyl-pyrophosphoryl-MurNAc-pentapeptide, known as lipid I.
  Evidence for the pathway: by sequence model
Member: UDP-N-acetylglucosamine 1-carboxyvinyltransferase, gene murA (Swit_0859), UniProt A5V4L0, EC 2.5.1.7
  phosphoenolpyruvate + UDP-N-acetyl-alpha-D-glucosamine = UDP-N-acetyl-3-O-(1-carboxyvinyl)-alpha-D-glucosamine + phosphate [RHEA:18681]
  Location: Cytoplasm
  Function: Cell wall formation. Adds enolpyruvyl to UDP-N-acetylglucosamine.
  Evidence for the pathway: by sequence model
Member: UDP-N-acetylenolpyruvoylglucosamine reductase, gene murB (Swit_3944), UniProt A5VDC3, EC 1.3.1.98
  UDP-N-acetyl-alpha-D-muramate + NADP(+) = UDP-N-acetyl-3-O-(1-carboxyvinyl)-alpha-D-glucosamine + NADPH + H(+) [RHEA:12248]
  Cofactors: FAD
  Location: Cytoplasm
  Function: Cell wall formation.
  Evidence for the pathway: by sequence model
Member: UDP-N-acetylmuramate--L-alanine ligase, gene murC (Swit_3946), UniProt A5VDC5, EC 6.3.2.8
  UDP-N-acetyl-alpha-D-muramate + L-alanine + ATP = UDP-N-acetyl-alpha-D-muramoyl-L-alanine + ADP + phosphate + H(+) [RHEA:23372]
  Location: Cytoplasm
  Evidence for the pathway: by sequence model
